Pathway: hydrogen sulfide biosynthesis
Organism: Staphylococcus epidermidis (strain ATCC 12228 / FDA PCI 1200)

Class: Sulfur metabolism

Sub-pathway: sulfite from sulfate
Member: Adenosine 5'-phosphosulfate reductase, gene cysH (SE_2181), UniProt Q8CMX3, EC 1.8.4.10
  [thioredoxin]-disulfide + sulfite + AMP + 2 H(+) = adenosine 5'-phosphosulfate + [thioredoxin]-dithiol [RHEA:21976]
  Cofactors: [4Fe-4S] cluster
  Location: Cytoplasm
  Evidence for the pathway: by sequence model
Step 1 of 3: Sulfate adenylyltransferase, gene sat (SE_2175), UniProt Q8CR03, EC 2.7.7.4
  sulfate + ATP + H(+) = adenosine 5'-phosphosulfate + diphosphate [RHEA:18133]
  Evidence for the pathway: by sequence model
Step 2 of 3: Adenylyl-sulfate kinase, gene cysC (SE_2174), UniProt Q8CR04, EC 2.7.1.25
  adenosine 5'-phosphosulfate + ATP = 3'-phosphoadenylyl sulfate + ADP + H(+) [RHEA:24152]
  Function: Catalyzes the synthesis of activated sulfate.
  Evidence for the pathway: by sequence model

Sub-pathway: hydrogen sulfide from sulfite (NADPH route)
Step 1 of 1: Sulfite reductase [NADPH] hemoprotein beta-component, gene cysI (SE_2179), UniProt Q8CMX5, EC 1.8.1.2
  hydrogen sulfide + 3 NADP(+) + 3 H2O = sulfite + 3 NADPH + 4 H(+) [RHEA:13801]
  Cofactors: siroheme, [4Fe-4S] cluster
  Function: Component of the sulfite reductase complex that catalyzes the 6-electron reduction of sulfite to sulfide. This is one of several activities required for the biosynthesis of L-cysteine from sulfate.
  Evidence for the pathway: by sequence model
